Pathway: CMP-3-deoxy-D-manno-octulosonate biosynthesis
Organism: Coxiella burnetii (strain Dugway 5J108-111)

Class: Nucleotide-sugar biosynthesis

Sub-pathway: CMP-3-deoxy-D-manno-octulosonate from 3-deoxy-D-manno-octulosonate and CTP
Step 1 of 1: 3-deoxy-manno-octulosonate cytidylyltransferase, gene kdsB (CBUD_1596), UniProt A9KEB5, EC 2.7.7.38
  3-deoxy-alpha-D-manno-oct-2-ulosonate + CTP = CMP-3-deoxy-beta-D-manno-octulosonate + diphosphate [RHEA:23448]
  Location: Cytoplasm
  Function: Activates KDO (a required 8-carbon sugar) for incorporation into bacterial lipopolysaccharide in Gram-negative bacteria.
  Evidence for the pathway: by sequence model
